Text mining of the figure suggests these Homo sapiens genes: MITF, TLR2, TLR4, MRGPRX2

Caption: Mast cells are highly reactive cells expressing a plethora of receptors with specificity toward many types of stimuli. Upon activation, mast cells can release pre-formed mediators stored in cytoplasmic granules, including proteases and vasoactive mediators, while cytokines and chemokines can be either pre-stored or de novo–synthesized. The most commonly studied pathway for mast cell activation includes the engagement of the high-affinity IgE receptor (FcεRI), and is dependent on the production of antigen-specific IgE antibodies by B lymphocytes, in response to interleukin-4 (IL-4) and IL-13 produced by T helper 2 (Th2) lymphocytes . Crosslinking of the FcεRI-bound IgE by antigens results in mast cell degranulation and cytokine production . Mast cells can also express surface receptors for IgG antibodies, namely FcγR, whose engagement can lead to both activating and inhibitory signals, depending on the specific receptor involved . A variety of pathogen recognition receptors (PRRs), including Toll-like receptors (TLRs), are also expressed on the mast cell surface. For example, TLR2 is activated by bacterial lipopeptides, while TLR4 is activated by lipopolysaccharide (LPS) binding. Notably, TLR-mediated activation does not usually lead to mast cell degranulation, but triggers the production of de novo–synthetized mediators such as cytokines and chemokines. Mast cells also express receptors for chemokines, cytokines, and growth factors, essential not only for their maturation and differentiation but also to modulate their responses. For example, the KIT receptor binds the stem cell factor (SCF), important for mast cell proliferation and maturation . The MRGPRX2 receptor is activated by a range of ligands, including inflammatory peptides and drugs associated with allergic reactions . Finally, complement receptor-mediated activation of mast cells can be induced by different complement components, such as C3a or C5a . Transcription factors such as PU.1, MITF, GATA and C/EBP family members have critical roles in regulating mast cell development and in the maintenance of cell identity , while transcription factors such as NF-κB, NFAT and AP-1 are predominantly involved in the acute regulation of inflammatory genes .
Paper: Epigenetic and transcriptional control of mast cell responses. Silvia Monticelli, et al. F1000Res. 2017;6:2064. PMC5710380, Figure 1
Pathway figure: Mast cells and their receptors
